Pathway figure: GM biosynthesis pathway prediction
Paper: Transcriptomic reveals key genes and regulatory pathways in galactomannan biosynthesis in Gleditsia sinensis polysaccharide gum. Yanyan Zhang, et al. Front Plant Sci. 2025;16(NA). PMC12325253, F6

Caption: GM biosynthesis pathway prediction. (A) GM biosynthesis pathway prediction model diagram. Heatmap colors represent the logarithmic values of gene expression differences among different samples, with red indicating upregulation and blue indicating downregulation. (B) KEGG enrichment analysis of the galactose metabolism signaling pathway annotation diagram. Green background indicates the transcript obtained via sequencing, and red border indicates the upregulation of expression levels
